PHF20L1: innate immunity interactions
Curated in InnateDB. Organism: Homo sapiens.

- APP interacts with PHF20L1 (physical association). protein array, PMID 21832049